Regulon: Lysine regulon
Species: Shewanella sp MR-7
Database: RegPrecise 3
Biological process: Lysine biosynthesis
Effector: Lysine
Regulator family: RF00168
Regulog: Lysine - Shewanellaceae
Regulator type: RNA regulatory element
Size: 3 genes in 2 operons
Method: comparative genomics reconstruction; positions are relative to the first gene's start codon

Regulated operons:
- lysC-dapA. Element: AAGGAACAGAAGAGG... at -319 (score 85.2). Genes: lysC (Shewmr7_3369): Aspartokinase (EC 2.7.2.4); dapA (Shewmr7_3368): Dihydrodipicolinate synthase (EC 4.2.1.52).
- lysW. Element: TTAGAAGTAGAGGCG... at -275 (score 124.8). Genes: lysW (Shewmr7_1419): Predicted lysine transporter, NhaC family.
